Kinetic measurements of one enzymatic reaction
Homo sapiens: deoxycytidine kinase (EC 2.7.1.74).
  - forward direction; rate law Michaelis-Menten; pH 7.5; concentration(ATP) 0.0025 M, Km(Zalcitabine) 6e-05 M, Vmax 2.5e-06 mol s^-1 g^-1
Homo sapiens: deoxycytidine kinase (EC 2.7.1.74), DCK (P27707). Source: Structure of human dCK suggests strategies to improve anticancer and antiviral therapy (PMID 12808445).
  - forward direction; rate law Random Bi Bi; recombinant; pH 7.5, 37 °C; Km(Zalcitabine) 0.0004068 M, concentration(Zalcitabine) 1e-05 to 0.001 M, concentration(ATP) 0.001 M, concentration(unknown compound) 4e-07 M, kcat 0.18 s^-1, kcat/Km(Zalcitabine) 400 M^-1 s^-1
Macaca fascicularis: deoxycytidine kinase (EC 2.7.1.74).
  - forward direction; rate law Michaelis-Menten; pH 7.5; concentration(ATP) 0.0025 M, Vmax 2.083e-09 mol s^-1 g^-1, Km(Zalcitabine) 3e-05 M
Mus musculus: deoxycytidine kinase (EC 2.7.1.74).
  - forward direction; rate law Michaelis-Menten; pH 7.5; Vmax 1.333e-10 mol s^-1 g^-1, Km(Zalcitabine) 3e-05 M, concentration(ATP) 0.0025 M

Reaction: ATP + Zalcitabine <-> ADP + L-ddCMP (SABIO-RK)